EC 1.1.1.14: L-iditol 2-dehydrogenase

Other names: glucitol dehydrogenase; polyol dehydrogenase; sorbitol dehydrogenase
Class: Oxidoreductases (EC 1.-.-.-) > Acting on the CH-OH group of donors (EC 1.1.-.-) > With NAD(+) or NADP(+) as acceptor (EC 1.1.1.-)
Reaction catalysed:
- L-iditol + NAD(+) = keto-L-sorbose + NADH + H(+)
Rhea reactions: L-iditol + NAD(+) = keto-L-sorbose + NADH + H(+) (RHEA:10160); keto-D-fructose + NADH + H(+) = D-sorbitol + NAD(+) (RHEA:33031)
Comments:
- This enzyme is widely distributed and has been described in archaea, bacteria, yeast, plants and animals.
- It acts on a number of sugar alcohols, including (but not limited to) L-iditol, D-glucitol, D-xylitol, and D-galactitol.
- Enzymes from different organisms or tissues display different substrate specificity.
- The enzyme is specific to NAD(+) and can not use NADP(+).
Cofactors recorded on its proteins: Zn(2+) (11)

Swiss-Prot proteins (12 in 12 organisms):
- Bacillus subtilis (strain 168): gutB (Q06004)
- Bombyx mori (Silk moth): SDH (Q02912)
- Bos taurus (Bovine): SORD (Q58D31)
- Cereibacter sphaeroides (Rhodobacter sphaeroides): polS (Q59787)
- Halalkalibacterium halodurans (strain ATCC BAA-125 / DSM 18197 / FERM 7344 / JCM 9153 / C-125) (Bacillus halodurans): gutB (Q9Z9U1)
- Homo sapiens (Human): SORD (Q00796)
- Macaca fascicularis (Crab-eating macaque) (Cynomolgus monkey): SORD (Q4R639)
- Mus musculus (Mouse): Sord (Q64442)
- Ovis aries (Sheep): SORD (P07846)
- Pongo abelii (Sumatran orangutan) (Pongo pygmaeus abelii): SORD (Q5R5F3)
- Rattus norvegicus (Rat): Sord (P27867)
- Sus scrofa (Pig): SORD (Q29318)
